ULI1 (SGD:S000001922)
GO-CAM causal activity model. Organism: Saccharomyces cerevisiae S288C.

Annotated activities:
- ULI1 has no recorded molecular function [no data found: GO_REF:0000015]
- ULI1 acts in endoplasmic reticulum unfolded protein response [mutant phenotype: PMID 19073890]
Other statements:
- ULI1 (located in endoplasmic reticulum) [high throughput direct assay: PMID 26928762]